Organism: Flavobacterium johnsoniae (strain ATCC 17061 / DSM 2064 / JCM 8514 / BCRC 14874 / CCUG 350202 / NBRC 14942 / NCIMB 11054 / UW101) (Cytophaga johnsonae)

Member: 2-succinyl-5-enolpyruvyl-6-hydroxy-3-cyclohexene-1-carboxylate synthase, gene menD (Fjoh_2781), UniProt A5FG67, EC 2.2.1.9
  isochorismate + 2-oxoglutarate + H(+) = 5-enolpyruvoyl-6-hydroxy-2-succinyl-cyclohex-3-ene-1-carboxylate + CO2 [RHEA:25593]
  Cofactors: Mg(2+), Mn(2+), thiamine diphosphate
  Evidence for the pathway: by sequence model

Pathway: menaquinone biosynthesis (quinol/quinone metabolism) in Flavobacterium johnsoniae (strain ATCC 17061 / DSM 2064 / JCM 8514 / BCRC 14874 / CCUG 350202 / NBRC 14942 / NCIMB 11054 / UW101) (Cytophaga johnsonae).
